A pathway in Homo sapiens.

Steps of the pathway (the order is not curated; it follows the arrows of the diagram):
1. IFNAR2a binds IFNAR1
2. IFNAR1 leads to IFNAR2b:JAK1:IFNAR1:TYK2:IFNAR2a:IFNAR2c complex (dashed line)
3. IFNAR1 binds GAB2 {P}
4. IFNAR2b:JAK1:IFNAR1:TYK2:IFNAR2a:IFNAR2c complex leads to Zap70
5. IFNAR2b:JAK1:IFNAR1:TYK2:IFNAR2a:IFNAR2c complex binds STAT3
6. IFNAR2b:JAK1:IFNAR1:TYK2:IFNAR2a:IFNAR2c complex leads to STAT1
7. IFNAR2b:JAK1:IFNAR1:TYK2:IFNAR2a:IFNAR2c complex leads to REL (dashed line)
8. Zap70 binds CrkL
9. CrkL leads to STAT5 (STAT5A) {P}
10. STAT3 binds STAT3
11. STAT1 binds STAT3
12. STAT1 binds GAS
13. REL binds NFkB
14. Lck binds Zap70
15. PRMT1 binds IFNAR1
16. SOCS1 inhibits TYK2
17. TYK2 leads to IFNAR1
18. TYK2 leads to STAT5 (STAT5A) {P}
19. TYK2 leads to VAV1 {P}
20. TYK2 leads to CBL {P}
21. TYK2 leads to STAT2 {P}:IRF9:STAT1 {P} complex
22. TYK2 leads to STAT1 {P}
23. TYK2 binds STAT4
24. VAV1 {P} leads to Rac1
25. Rac1 modifies Rac1
26. Rac1 leads to MAP3K1 {P}
27. MAP3K1 {P} leads to MAP2K6 {P}
28. MAP3K1 {P} leads to MAP2K3 {P}
29. MAP2K6 {P} leads to MAPK14 {P}
30. MAPK14 {P} leads to RPS6KA5 {P}
31. MAPK14 {P} leads to RPS6KA4 {P}
32. RPS6KA5 {P} leads to CREB1 {P}
33. CREB1 {P} binds CREB
34. RPS6KA4 {P} leads to CREB1 {P}
35. MAP2K3 {P} leads to MAPK14 {P}
36. CBL {P} binds FYN {P}
37. CBL {P} binds CRKL {P}
38. CRKL {P} binds RAPGEF1
39. RAPGEF1 leads to RAP1A
40. STAT1 {P} binds STAT1 {P}
41. STAT1 {P} binds GAS
42. STAT4 binds STAT4
43. SOCS3 inhibits IFNAR2b:JAK1:IFNAR1:TYK2:IFNAR2a:IFNAR2c complex
44. PTPN11 inhibits JAK1
45. PTPN11 inhibits STAT2 {P}:IRF9:STAT1 {P} complex
46. JAK1 binds IFNAR2c
47. JAK1 leads to (IRS1, IRS2 {P})
48. IFNAR2c binds IFNAR1
49. IFNAR2c leads to STAT2 (dashed line)
50. (IRS1, IRS2 {P}) binds PIK3R1
51. PIK3R1 leads to PIK3R2 {P}
52. PIK3R1 leads to PIK3CD
53. PIK3R2 {P} leads to PIK3CD
54. PI3K complex (PIK3CD:PIK3R1:PIK3R2 {P} complex) leads to FRAP1 (MTOR)
55. FRAP1 (MTOR) leads to mTORC1 (RPTOR:MLST8:MTOR complex)
56. mTORC1 (RPTOR:MLST8:MTOR complex) leads to RPS6KB1 {P}
57. mTORC1 (RPTOR:MLST8:MTOR complex) inhibits EIF4EBP1 {P}
58. RPS6KB1 {P} stimulates EIF4B
59. RPS6KB1 {P} inhibits PDCD4
60. RPS6KB1 {P} leads to RPS6 {P}
61. EIF4B leads to EIF4A1
62. EIF4A1 leads to TRANSLATION INITIATION
63. PDCD4 inhibits EIF4A1
64. RPS6 {P} leads to TRANSLATION INITIATION
65. EIF4EBP1 {P} inhibits EIF4E
66. EIF4E leads to TRANSLATION INITIATION
67. GTP binds Rac1
68. GDP binds Rac1
69. STAT1 {P} binds STAT2 {P}
70. STAT2 {P} binds IRF9
71. IRF9 binds GAS
72. IRF9 binds ISRE
73. 2xSTAT3 complex binds GAS
74. PIAS3 inhibits Gamma activated sequence
75. PIAS1 inhibits GAS
76. PIAS1 inhibits ISRE

Also drawn, without a connecting line: PTPRC; STAT1; STAT3; MAPKAP1; PTPN6; GNB2L1 (RACK1); CRK {P}

Gene products (54): GAB2, CRK, CBL, RAPGEF1, RPS6KB1, PTPN6, IFNAR2, JAK1, MAPKAP1, CRKL, EIF4E, PIAS1, EIF4EBP1, RPTOR, PDCD4, STAT3, IRS1, SOCS1, SOCS3, FYN, IFNAR1, STAT1, STAT2, EIF4B, PIK3CD, RAC1, PTPN11, MAP2K3, STAT4, ZAP70, PTPRC, IRF9, PIAS3, RPS6KA4, TYK2, MTOR, MLST8, EIF4A1, LCK, REL, CREB1, STAT5A, PRMT1, MAP2K6, RAP1A, IRS2, RPS6KA5, PIK3R1, VAV1, RPS6, MAP3K1, RACK1, MAPK14, PIK3R2

Small molecules: GTP (CHEBI:15996), GDP (CHEBI:17552)

This is the pathway: Interferon type I signaling
Organism: Homo sapiens. WikiPathways WP585.
Classified as: Jak-Stat signaling pathway; immune response pathway

The type I IFNs (IFNα family, IFNβ, IFNω, IFNε and IFNκ) all bind to and signal via the type I IFN receptor complex. The type I receptor consists of two main IFNAR1, IFNAR2c receptor chains and other accessory proteins. The pathway above  (WP585) describes the Type I Interferon signaling pathways and shows both classical IFN signaling via the JAK-STAT pathway (dark lines) and other non-canonical IFN signaling pathways.


Proteins on this pathway have targeted assays available via the CPTAC Assay Portal.

Diagram labels: Type I IFNs; Type I IFN receptor complex; Trans-signaling; Negative regulators of IFN signaling; ISGF3 complex; Interferon stimulated response element; Negative regulators of IFN transcription
Notes on components:
- IFNAR1: INTERFERON RECEPTOR
- IFNAR2c: INTERFERON RECEPTOR
Literature for components:
- GAB2 {P}: PMID 17604604
- CRK {P}: PMID 10428508
- CBL {P}: PMID 8780698
- IFNAR2b: PMID 7665574
- JAK1: PMID 8232552, 9305869
- CRKL {P}: PMID 9374471
- PIAS1: PMID 9724754
- IRS1: PMID 7608146
- SOCS1: PMID 9857039
- FYN {P}: PMID 9196040
- IFNAR1: PMID 2153461
- PTPN11: PMID 10022928, 8524272
- STAT4: PMID 10644731
- TYK2: PMID 8628273
- IRS2 {P}: PMID 8550573
- IFNAR2a: PMID 9295335, 1468582, 24696235
- IFNAR2c: PMID 8181059, 8496154, 7665574
References:
- Gutch MJ et al. (1992) Tyrosine phosphorylation is required for activation of an alpha interferon-stimulated transcription factor. Proc Natl Acad Sci U S A. PMID 1280824
- Platanias LC et al. (1996) The type I interferon receptor mediates tyrosine phosphorylation of insulin receptor substrate 2. J Biol Chem. PMID 8550573
- Uddin S et al. (1997) Interaction of p59fyn with interferon-activated Jak kinases. Biochem Biophys Res Commun. PMID 9196040
- Novick D et al. (1994) The human interferon alpha/beta receptor: characterization and molecular cloning. Cell. PMID 8181059
- Schindler C et al. (1992) Interferon-dependent tyrosine phosphorylation of a latent cytoplasmic transcription factor. Science. PMID 1496401
- Baychelier F et al. (2007) Involvement of the Gab2 scaffolding adapter in type I interferon signalling. Cell Signal. PMID 17604604
- You M et al. (1999) Shp-2 tyrosine phosphatase functions as a negative regulator of the interferon-stimulated Jak/STAT pathway. Mol Cell Biol. PMID 10022928
- Platanias LC et al. (1999) CrkL and CrkII participate in the generation of the growth inhibitory effects of interferons on primary hematopoietic progenitors. Exp Hematol. PMID 10428508
- Liu X et al. (2011) MicroRNA-499-5p promotes cellular invasion and tumor metastasis in colorectal cancer by targeting FOXO4 and PDCD4. Carcinogenesis. PMID 21934092
- Fish EN et al. (1999) Activation of a CrkL-stat5 signaling complex by type I interferons. J Biol Chem. PMID 9872990
- Yan H et al. (1996) Molecular characterization of an alpha interferon receptor 1 subunit (IFNaR1) domain required for TYK2 binding and signal transduction. Mol Cell Biol. PMID 8628273
- Asangani IA et al. (2008) MicroRNA-21 (miR-21) post-transcriptionally downregulates tumor suppressor Pdcd4 and stimulates invasion, intravasation and metastasis in colorectal cancer. Oncogene. PMID 17968323
- Liu B et al. (1998) Inhibition of Stat1-mediated gene activation by PIAS1. Proc Natl Acad Sci U S A. PMID 9724754
- Uzé G et al. (1990) Genetic transfer of a functional human interferon alpha receptor into mouse cells: cloning and expression of its cDNA. Cell. PMID 2153461
- Uddin S et al. (1999) Activation of the p38 mitogen-activated protein kinase by type I interferons. J Biol Chem. PMID 10514501
- Domanski P et al. (1995) Cloning and expression of a long form of the beta subunit of the interferon alpha beta receptor that is required for signaling. J Biol Chem. PMID 7665574
- Ahmad S et al. (1997) The type I interferon receptor mediates tyrosine phosphorylation of the CrkL adaptor protein. J Biol Chem. PMID 9374471
- Darnell JE Jr (1997) STATs and gene regulation. Science. PMID 9287210
- Burfoot MS et al. (1997) Janus kinase-dependent activation of insulin receptor substrate 1 in response to interleukin-4, oncostatin M, and the interferons. J Biol Chem. PMID 9305869
- Song MM et al. (1998) The suppressor of cytokine signaling (SOCS) 1 and SOCS3 but not SOCS2 proteins inhibit interferon-mediated antiviral and antiproliferative activities. J Biol Chem. PMID 9857039
- Owczarek CM et al. (1997) Cloning and characterization of soluble and transmembrane isoforms of a novel component of the murine type I interferon receptor, IFNAR 2. J Biol Chem. PMID 9295335
- Samarajiwa SA et al. (2014) Soluble IFN receptor potentiates in vivo type I IFN signaling and exacerbates TLR4-mediated septic shock. J Immunol. PMID 24696235
- Colamonici OR et al. (1993) Identification of a novel subunit of the type I interferon receptor localized to human chromosome 21. J Biol Chem. PMID 8496154
- Uddin S et al. (1995) Interferon-alpha engages the insulin receptor substrate-1 to associate with the phosphatidylinositol 3'-kinase. J Biol Chem. PMID 7608146
- Beadling C et al. (1994) Activation of JAK kinases and STAT proteins by interleukin-2 and interferon alpha, but not the T cell antigen receptor, in human T lymphocytes. EMBO J. PMID 7988557
- Uddin S et al. (1997) The IRS-pathway operates distinctively from the Stat-pathway in hematopoietic cells and transduces common and distinct signals during engagement of the insulin or interferon-alpha receptors. Blood. PMID 9326223
- David M et al. (1995) Differential regulation of the alpha/beta interferon-stimulated Jak/Stat pathway by the SH2 domain-containing tyrosine phosphatase SHPTP1. Mol Cell Biol. PMID 8524272
- Novick D et al. (1992) Soluble interferon-alpha receptor molecules are present in body fluids. FEBS Lett. PMID 1468582
- Müller M et al. (1993) The protein tyrosine kinase JAK1 complements defects in interferon-alpha/beta and -gamma signal transduction. Nature. PMID 8232552
- Fu XY (1992) A transcription factor with SH2 and SH3 domains is directly activated by an interferon alpha-induced cytoplasmic protein tyrosine kinase(s). Cell. PMID 1638633
- Farrar JD et al. (2000) Recruitment of Stat4 to the human interferon-alpha/beta receptor requires activated Stat2. J Biol Chem. PMID 10644731
- Uddin S et al. (1996) Interaction of the c-cbl proto-oncogene product with the Tyk-2 protein tyrosine kinase. Biochem Biophys Res Commun. PMID 8780698